MNXR149980: echinenone,donor:oxygen oxidoreductase (canthaxanthin-forming)

Reaction: 2 Reduced acceptor (MNXM1102419) + echinenone (MNXM3591) + 2 O2 (MNXM735438) = canthaxanthin (MNXM3938) + 2 Acceptor (MNXM8975) + 3 H2O (WATER)
Not balanced or not checked.
EC numbers: 1.14.99.63 (beta-carotene 4-ketolase)

The same reaction in each source database:
- KEGG R07563 (echinenone,donor:oxygen oxidoreductase (canthaxanthin-forming)): Echinenone + 2 Reduced acceptor + 2 Oxygen <=> Canthaxanthin + 2 Acceptor + 3 H2O
